29 reactions in ModelSEED biochemistry, ordered through shared intermediates.

1. rxn00216 | ATP:D-glucose 6-phosphotransferase | ATP + D-Glucose <=> ADP + H+ + D-glucose-6-phosphate | EC 2.7.1.1, 2.7.1.2; dG'0 -3.3 +/- 0.3 kcal/mol (openTECR)
2. rxn05072 | 1D-myo-inositol-3-phosphate lyase (isomerizing) | D-glucose-6-phosphate => Inositol 3-phosphate | EC 5.5.1.4
3. rxn00883 | 1D-myo-Inositol 3-phosphate phosphohydrolase | H2O + Inositol 3-phosphate => Phosphate + L-Inositol | EC 3.1.3.25; dG'0 -5.0 +/- 0.4 kcal/mol (eQuilibrator)
4. rxn00879 | myo-Inositol:NAD+ 2-oxidoreductase | NAD + L-Inositol <=> NADH + H+ + 2-Inosose | EC 1.1.1.18; dG'0 2.1 +/- 0.5 kcal/mol (eQuilibrator)
5. rxn02006 | L-Glutamine:2,4,6/3,5-pentahydroxycyclohexanone aminotransferase | L-Glutamine + 2-Inosose <=> 2-Oxoglutaramate + scyllo-Inosamine | EC 2.6.1.50
6. rxn02426 | ATP:1-amino-1-deoxy-scyllo-inositol 4-phosphotransferase | ATP + scyllo-Inosamine <=> ADP + H+ + 1-Amino-1-deoxy-scyllo-inositol 4-phosphate | EC 2.7.1.65; dG'0 -0.4 +/- 0.4 kcal/mol (eQuilibrator)
7. rxn02488 | L-Arginine:1-amino-1-deoxy-scyllo-inositol-4-phosphate amindinotransferase | L-Arginine + 1-Amino-1-deoxy-scyllo-inositol 4-phosphate <=> Ornithine + N-Amidino-scyllo-inosamine 4-phosphate | EC 2.1.4.2
8. rxn02499 | 1-Guanidino-1-deoxy-scyllo-inositol-4-phosphate 4-phosphohydrolase | H2O + N-Amidino-scyllo-inosamine 4-phosphate => Phosphate + 1-Guanidino-1-deoxy-scyllo-inositol | EC 3.1.3.40; dG'0 -5.9 +/- 0.4 kcal/mol (eQuilibrator)
9. rxn15817 | R08843 | 1-Guanidino-1-deoxy-scyllo-inositol => 2 H+ + 1D-1-Guanidino-1-deoxy-3-dehydro-scyllo-inositol | dG'0 -11.3 +/- 0.6 kcal/mol (eQuilibrator)
10. rxn02502 | 1D-1-Guanidino-3-amino-1,3-dideoxy-scyllo-inositol:pyruvate aminotransferase | Pyruvate + 1D-1-Guanidino-3-amino-1,3-dideoxy-scyllo-inositol <=> L-Alanine + 1D-1-Guanidino-1-deoxy-3-dehydro-scyllo-inositol | EC 2.6.1.56; dG'0 -5.4 +/- 0.6 kcal/mol (eQuilibrator)
11. rxn00704 | alpha-D-Glucose 1-phosphate 1,6-phosphomutase | Glucose-1-phosphate <=> D-glucose-6-phosphate | EC 5.4.2.2, 5.4.2.5; dG'0 -1.7 +/- 0.6 kcal/mol (openTECR)
12. rxn01675 | dTTP:alpha-D-glucose-1-phosphate thymidylyltransferase | H+ + Glucose-1-phosphate + TTP <=> PPi + dTDPglucose | EC 2.7.7.24; dG'0 0.2 +/- 0.0 kcal/mol (openTECR)
13. rxn01997 | dTDPglucose 4,6-hydro-lyase | dTDPglucose => H2O + dTDP-4-oxo-6-deoxy-D-glucose | EC 4.2.1.46; dG'0 -9.4 +/- 0.8 kcal/mol (eQuilibrator)
14. rxn02000 | dTDP-4-dehydro-6-deoxy-D-glucose 3,5-epimerase | dTDP-4-oxo-6-deoxy-D-glucose <=> dTDP-4-oxo-L-rhamnose | EC 5.1.3.13; dG'0 -3.0 +/- 0.5 kcal/mol (eQuilibrator)
15. rxn02003 | dTDP-6-deoxy-L-mannose:NADP+ 4-oxidoreductase | NADP + dTDP-rhamnose <=> NADPH + H+ + dTDP-4-oxo-L-rhamnose | EC 1.1.1.133; dG'0 2.2 +/- 0.4 kcal/mol (eQuilibrator)
16. rxn03805 | R05516 | dTDP-rhamnose <=> dTDP-L-dihydrostreptose | dG'0 0.4 +/- 0.1 kcal/mol (eQuilibrator)
17. rxn02947 | dTDP-L-dihydrostreptose:streptidine-6-phosphate dihydrostreptosyltransferase | Streptidine 6-phosphate + dTDP-L-dihydrostreptose <=> H+ + dTDP + O-1,4-alpha-L-Dihydrostreptosyl-streptidine 6-phosphate | EC 2.4.2.27
18. rxn04233 | R06365 | O-1,4-alpha-L-Dihydrostreptosyl-streptidine 6-phosphate + NDP-N-methyl-L-glucosamine <=> NDP + Dihydrostreptomycin 6-phosphate
19. rxn03804 | R05515 | NADH + H+ + Streptomycin 6-phosphate <=> NAD + Dihydrostreptomycin 6-phosphate | dG'0 -6.9 +/- 0.3 kcal/mol (eQuilibrator)
20. rxn06928 | R05512 | Glucose-1-phosphate + NTP + Activated methyl group + Amino group donor <=> Phosphate + NDP-N-methyl-L-glucosamine
21. rxn12204 | alpha-D-glucose 1,6-phosphomutase | Glucose-1-phosphate <=> beta-D-Glucose 6-phosphate | EC 5.4.2.2; dG'0 -1.7 +/- 0.6 kcal/mol (openTECR)
22. rxn15669 | 1D-myo-inositol-3-phosphate lyase (isomerizing) | beta-D-Glucose 6-phosphate => Inositol 3-phosphate | EC 5.5.1.4
23. rxn14189 | ATP:1D-1-guanidino-3-amino-1,3-dideoxy-scyllo-inositol 6-phosphotransferase | ATP + 1D-1-Guanidino-3-amino-1,3-dideoxy-scyllo-inositol <=> ADP + N1-Amidinostreptamine 6-phosphate | EC 2.7.1.-
24. rxn03836 | R05547 | L-Arginine + N1-Amidinostreptamine 6-phosphate <=> Ornithine + H+ + Streptidine 6-phosphate
25. rxn39506 | unnamed reaction | L-Arginine + 1D-1-Guanidino-3-amino-1,3-dideoxy-scyllo-inositol 6-phosphate <=> Ornithine + Streptidine 6-phosphate
26. rxn15668 | 1D-myo-inositol-3-phosphate lyase (isomerizing) | alpha-D-Glucose 6-phosphate => Inositol 3-phosphate | EC 5.5.1.4
27. rxn39922 | ATP:1D-1-guanidino-3-amino-1,3-dideoxy-scyllo-inositol 6-phosphotransferase | ATP + 1D-1-Guanidino-3-amino-1,3-dideoxy-scyllo-inositol <=> ADP + H+ + 1D-1-Guanidino-3-amino-1,3-dideoxy-scyllo-inositol 6-phosphate | dG'0 0.3 +/- 0.4 kcal/mol (eQuilibrator)
28. rxn01593 | ATP:streptomycin 6-phosphotransferase | ATP + Streptomycin <=> ADP + H+ + Streptomycin 6-phosphate | EC 2.7.1.72; dG'0 1.1 +/- 0.4 kcal/mol (eQuilibrator)
29. rxn01596 | Streptomycin-6-phosphate phosphohydrolase | H2O + Streptomycin 6-phosphate => Phosphate + Streptomycin | EC 3.1.3.39; dG'0 -7.3 +/- 0.4 kcal/mol (eQuilibrator)

Name of this KEGG pathway: Streptomycin biosynthesis